9,11-linoleic acid
Mesocricetus auratus, Comparative Toxicogenomics Database, MeSH C046938

9,11-linoleic acid results in increased expression of mRNA:
- ABCA1, NR1H3, PPARA, PPARG (PMID 15778275)

9,11-linoleic acid results in decreased expression of mRNA:
- IL1B, PTGS2, TNF, VCAM1 (PMID 15778275)

9,11-linoleic acid results in increased activity of protein:
- PON1 (PMID 15778275)
